EC 3.2.1.B23: ginsenosidase type II (BRENDA) (part 1 of 2)
Reaction: Sequential hydrolysis of the 20-O-beta-D-(1->6)-glucopyranosyl bond (leaving a single glucosyl residue at that position) followed by hydrolysis of the 3-O-beta-D-(1->2)-glucopyranosyl bond and the 3-O-beta-D-glucopyranosyl bond in protopanaxadiol-type ginsenosides
Class: Hydrolases > Glycosylases > Glycosidases, i.e. enzymes that hydrolyse O- and S-glycosyl compounds
BRENDA pathways: ginsenoside metabolism
MetaCyc pathways: ginsenoside degradation I; ginsenoside degradation II

Protein in Bifidobacterium longum: studied in [Shin 2016]
Natural substrates and products in Bifidobacterium longum: ginsenoside G17 + H2O -> ginsenoside F2 + D-glucose [Shin 2016]; ginsenoside Rb1 + H2O -> ginsenoside Rd + D-glucose [Shin 2016]; ginsenoside Rb2 + H2O -> ginsenoside Rd + L-arabinofuranose [Shin 2016]; ginsenoside Rc + H2O -> ginsenoside Rd + L-arabinofuranose [Shin 2016]; ginsenosidase type II enzymes hydrolyze the sugars linked to C-20 in the PPD- and PPT-type ginsenosides, respectively. Type II enzymes are divided into types II-i-1, II-i-2, II-i-3, II-i-4 and II-2. Ginsenosidase type II-i-1 enzymes convert ginsenosides Rb1, G17 and G75 to ginsenosides Rd, F2 and CK as final products, respectively, by hydrolyzing only the outer glucose linked to C-20 but not the inner glucose linked to C-20 with the hydrolysis pattern of A-1. Ginsenosidase type II-i-1 catalyze hydrolysis of C-20 outer Glc (hydrolysis pattern A-1) [Shin 2016]; ginsenosidase type II enzymes hydrolyze the sugars linked to C-20 in the PPD- and PPT-type ginsenosides, respectively. Type II enzymes are divided into types II-i-1, II-i-2, II-i-3, II-i-4 and II-2. Ginsenosidase type II-i-2 enzymes convert ginsenosides Rb2, C-O and C-Y to ginsenosides Rd, F2 and C-K as final products without further hydrolysis, respectively, through the hydrolysis of the outer arabinopyranose linked to C-20 with the hydrolysis pattern of A-2 (Rb2->C-O->C-Y) [Shin 2016]
Specific activity in Bifidobacterium longum: 8 µmol/min/mg (pH 6.8, 37°C) [Shin 2016]; 22 µmol/min/mg (pH 5.5, 35°C) [Shin 2016]; 67 µmol/min/mg (pH 4.7, 37°C) [Shin 2016]
Function in Bifidobacterium longum: evolution (the enzyme belongs to the glycosyl hydrolase family 3, GH3) [Shin 2016]; evolution (the enzyme belongs to the glycosyl hydrolase family 51, GH51) [Shin 2016]; physiological function (ginsenosidase type II enzymes hydrolyze the sugars linked to C-20 in the PPD- and PPT-type ginsenosides, respectively. Type II enzymes are divided into types II-i-1, II-i-2, II-i-3, II-i-4 and II-2) [Shin 2016]; physiological function (ginsenosidase type II enzymes hydrolyze the sugars linked to C-20 in the PPD- and PPT-type ginsenosides, respectively. Type II enzymes are divided into types II-i-1, II-i-2, II-i-3, II-i-4 and II-2. Ginsenosidase type II-i-1 enzymes convert ginsenosides Rb1, G17 and G75 to ginsenosides Rd, F2 and CK as final products, respectively, by hydrolyzing only the outer glucose linked to C-20 but not the inner glucose linked to C-20 with the hydrolysis pattern of A-1 (Rb1->G17->G75). Ginsenosides Rd, F2, C-K, Re, Rg1, F1 and notoginsenoside R1 are converted to Rg3, Rh2, APPD, Rg2, Rh1, APPT and notoginsenoside R2 without further hydrolysis, respectively, by ginsenosidase type II-ii enzymes through the hydrolysis of the inner glucose at C-20 but not the sugar residues linked to C-3 and C-6 in the PPD- and PPT-type ginsenosides, respectively, with the hydrolysis pattern of B (Rd->F2->C-K or Rg3->Rh2->APPD). Ginsenosidase type II-i-2 enzymes convert ginsenosides Rb2, C-O and C-Y to ginsenosides Rd, F2 and C-K as final products without further hydrolysis, respectively, through the hydrolysis of the outer arabinopyranose linked to C-20 with the hydrolysis pattern of A-2 (Rb2->C-O->C-Y)) [Shin 2016]; physiological function (ginsenosidase type II enzymes hydrolyze the sugars linked to C-20 in the PPD- and PPT-type ginsenosides, respectively. Type II enzymes are divided into types II-i-1, II-i-2, II-i-3, II-i-4 and II-2. Ginsenosidase type II-i-1 enzymes convert ginsenosides Rb1, G17 and G75 to ginsenosides Rd, F2 and CK as final products, respectively, by hydrolyzing only the outer glucose linked to C-20 but not the inner glucose linked to C-20 with the hydrolysis pattern of A-1 (Rb1->G17->G75). Ginsenosides Rd, F2, C-K, Re, Rg1, F1 and notoginsenoside R1 are converted to Rg3, Rh2, APPD, Rg2, Rh1, APPT and notoginsenoside R2 without further hydrolysis, respectively, by ginsenosidase type II-ii enzymes through the hydrolysis of the inner glucose at C-20 but not the sugar residues linked to C-3 and C-6 in the PPD- and PPT-type ginsenosides, respectively, with the hydrolysis pattern of B (Rd->F2->C-K or Rg3->Rh2->APPD). Ginsenosidase type II-ii enzymes also hydrolyze the outer sugar, including glucose, arabinopyranose or arabinofuranose linked to C-20 in the PPD-type ginsenosides with 4 different hydrolysis patterns) [Shin 2016]
Subunits in Bifidobacterium longum: x * 57000 [Shin 2016]; x * 81000 [Shin 2016]; x * 95000 [Shin 2016]
pH optimum in Bifidobacterium longum: 4.7 [Shin 2016]; 5.5 [Shin 2016]; 6.8 [Shin 2016]
Temperature optimum in Bifidobacterium longum: 35 °C [Shin 2016]; 37 °C [Shin 2016]
Names used in Bifidobacterium longum: alpha-L-arabinofuranosidase [Shin 2016]; alpha-L-arabinopyranosidase [Shin 2016]; beta-glucosidase [Shin 2016]; ginsenosidase type II [Shin 2016]; ginsenosidase type II-i-1 [Shin 2016]; ginsenosidase type II-i-2 [Shin 2016]; ginsenosidase type II-i-4 [Shin 2016]

Protein in Lissachatina fulica: studied in [Hu 2007, Shin 2016]
Natural substrates and products in Lissachatina fulica: ginsenoside Rb1 + H2O -> ginsenoside Rd + D-glucose [Shin 2016]; ginsenosidase type II enzymes hydrolyze the sugars linked to C-20 in the PPD- and PPT-type ginsenosides, respectively. Type II enzymes are divided into types II-i-1, II-i-2, II-i-3, II-i-4 and II-2. Ginsenosidase type II-i-1 enzymes convert ginsenosides Rb1, G17 and G75 to ginsenosides Rd, F2 and CK as final products, respectively, by hydrolyzing only the outer glucose linked to C-20 but not the inner glucose linked to C-20 with the hydrolysis pattern of A-1. Ginsenosidase type II-i-1 catalyze hydrolysis of C-20 outer Glc (hydrolysis pattern A-1) [Shin 2016]
Substrates and products in Lissachatina fulica: ginsenoside Rb1 + H2O -> ginsenoside C-K + 3 D-glucose (the enzyme hydrolyzes the 20-O-beta-D-(1->6)-glucoside and both glucosidic linkages at 3-C. The enzyme prefers the 20-C, beta-(1->6)-glucosidic bond to the 3-C, beta-(1->2)-glucosidic bond. Ginsenoside Rb1 is firstly converted to ginsenoside Rd, subsequently to ginsenoside F2, and finally to ginsenoside C-K after 24 h of incubation) [Hu 2007]; ginsenoside Rb2 + 2 H2O -> ginsenoside C-Y + 2 D-glucose (the enzyme hydrolyzes both glucosidic linkages at 3-C. Ginsenoside Rb2 is firstly converted to ginsenoside C-O and subsequently to ginsenoside C-Y) [Hu 2007]; ginsenoside Rb3 + H2O -> ginsenoside Mx + 2 D-glucose (the enzyme hydrolyzes both glucosidic linkages at 3-C) [Hu 2007]; ginsenoside Rc + H2O -> ginsenoside Mc + 2 D-glucose (the enzyme hydrolyzes both glucosidic linkages at 3-C) [Hu 2007]; the enzyme does not cleave the 20-C-beta-D-(6->1)-arabinopyranoside of ginsenoside Rb2, the 20-C-beta-D-(6->1)-xyloside of ginsenoside Rb3, the 20-O-beta-D-(6->1)-arabinofuranoide of ginsenoside Rc. The enzyme also hydrolyses 4-nitrophenyl-beta-D-glycosides, cellobiose, sophorose, methyl beta-glucopyranoside, hexyl beta-D-glucopyranoside, heptyl beta-D-glucopyranoside, decyl beta-D-glucopyranoside, dodecyl beta-D-glucopyranoside [Hu 2007]
Specific activity in Lissachatina fulica: 162.8 µmol/min/mg (pH 5.0, 50°C, substrate: 4-nitrophenyl-beta-D-glucopyranoside) [Hu 2007]; 250 µmol/min/mg (pH 5.6, 70°C) [Shin 2016]
Function in Lissachatina fulica: physiological function (ginsenosidase type II enzymes hydrolyze the sugars linked to C-20 in the PPD- and PPT-type ginsenosides, respectively. Type II enzymes are divided into types II-i-1, II-i-2, II-i-3, II-i-4 and II-2. Ginsenosidase type II-i-1 enzymes convert ginsenosides Rb1, G17 and G75 to ginsenosides Rd, F2 and CK as final products, respectively, by hydrolyzing only the outer glucose linked to C-20 but not the inner glucose linked to C-20 with the hydrolysis pattern of A-1 (Rb1->G17->G75). Ginsenosides Rd, F2, C-K, Re, Rg1, F1 and notoginsenoside R1 are converted to Rg3, Rh2, APPD, Rg2, Rh1, APPT and notoginsenoside R2 without further hydrolysis, respectively, by ginsenosidase type II-ii enzymes through the hydrolysis of the inner glucose at C-20 but not the sugar residues linked to C-3 and C-6 in the PPD- and PPT-type ginsenosides, respectively, with the hydrolysis pattern of B (Rd->F2->C-K or Rg3->Rh2->APPD). Ginsenosidase type II-ii enzymes also hydrolyze the outer sugar, including glucose, arabinopyranose or arabinofuranose linked to C-20 in the PPD-type ginsenosides with 4 different hydrolysis patterns) [Shin 2016]
Source tissue in Lissachatina fulica: viscus [Hu 2007]
Post-translational modification in Lissachatina fulica: might be a glycoprotein [Hu 2007]
Subunits in Lissachatina fulica: dimer (2 * 110000, SDS-PAGE) [Hu 2007]; x * 120000 [Shin 2016]
Molecular weight in Lissachatina fulica: 110000 Da (2 * 110000, SDS-PAGE) [Hu 2007]; 220000 Da (native PAGE) [Hu 2007]
pH optimum in Lissachatina fulica: 5 [Hu 2007]; 5.6 [Shin 2016]
pH range in Lissachatina fulica: 4-6.5 (pH 4.0: about 40% of maximal activity, pH 6.5: about 50% of maximal activity) [Hu 2007]
Temperature optimum in Lissachatina fulica: 50 °C (assay at) [Hu 2007]; 70 °C [Shin 2016]
pH stability in Lissachatina fulica: 4-10 (retains more than 82% of its original activity after 24 h at 30°C) [Hu 2007]
Thermal stability in Lissachatina fulica: 30-50 °C (8 h, enzyme retains full activity) [Hu 2007]; 60 °C (stable for 30 min, 72% loss of activity after 30 min) [Hu 2007]
Names used in Lissachatina fulica: beta-glucosidase [Shin 2016]; ginsenosidase type II [Shin 2016]; ginsenosidase type II-i-1 [Shin 2016]

Protein in Caldicellulosiruptor saccharolyticus: studied in [Shin 2016]
Natural substrates and products in Caldicellulosiruptor saccharolyticus: ginsenoside Mc + H2O -> ginsenoside C-K + L-arabinofuranose [Shin 2016]; ginsenoside Rc + H2O -> ginsenoside Rd + L-arabinofuranose [Shin 2016]; ginsenosidase type II enzymes hydrolyze the sugars linked to C-20 in the PPD- and PPT-type ginsenosides, respectively. Type II enzymes are divided into types II-i-1, II-i-2, II-i-3, II-i-4 and II-2. Ginsenosidase type II-i-2 enzymes convert ginsenosides Rb2, C-O and C-Y to ginsenosides Rd, F2 and C-K as final products without further hydrolysis, respectively, through the hydrolysis of the outer arabinopyranose linked to C-20 with the hydrolysis pattern of A-2 (Rb2->C-O->C-Y) [Shin 2016]
Specific activity in Caldicellulosiruptor saccharolyticus: 28 µmol/min/mg (pH 5.5, 80°C) [Shin 2016]
Function in Caldicellulosiruptor saccharolyticus: evolution (the enzyme belongs to the glycosyl hydrolase family 42, GH42) [Shin 2016]; evolution (the enzyme belongs to the glycosyl hydrolase family 51, GH51) [Shin 2016]; physiological function (ginsenosidase type II enzymes hydrolyze the sugars linked to C-20 in the PPD- and PPT-type ginsenosides, respectively. Type II enzymes are divided into types II-i-1, II-i-2, II-i-3, II-i-4 and II-2) [Shin 2016]; physiological function (ginsenosidase type II enzymes hydrolyze the sugars linked to C-20 in the PPD- and PPT-type ginsenosides, respectively. Type II enzymes are divided into types II-i-1, II-i-2, II-i-3, II-i-4 and II-2. Ginsenosidase type II-i-1 enzymes convert ginsenosides Rb1, G17 and G75 to ginsenosides Rd, F2 and CK as final products, respectively, by hydrolyzing only the outer glucose linked to C-20 but not the inner glucose linked to C-20 with the hydrolysis pattern of A-1 (Rb1->G17->G75). Ginsenosides Rd, F2, C-K, Re, Rg1, F1 and notoginsenoside R1 are converted to Rg3, Rh2, APPD, Rg2, Rh1, APPT and notoginsenoside R2 without further hydrolysis, respectively, by ginsenosidase type II-ii enzymes through the hydrolysis of the inner glucose at C-20 but not the sugar residues linked to C-3 and C-6 in the PPD- and PPT-type ginsenosides, respectively, with the hydrolysis pattern of B (Rd->F2->C-K or Rg3->Rh2->APPD). Ginsenosidase type II-i-2 enzymes convert ginsenosides Rb2, C-O and C-Y to ginsenosides Rd, F2 and C-K as final products without further hydrolysis, respectively, through the hydrolysis of the outer arabinopyranose linked to C-20 with the hydrolysis pattern of A-2 (Rb2->C-O->C-Y)) [Shin 2016]
Subunits in Caldicellulosiruptor saccharolyticus: x * 58000 [Shin 2016]; x * 80000 [Shin 2016]
pH optimum in Caldicellulosiruptor saccharolyticus: 5.5 [Shin 2016]; 6 [Shin 2016]
Temperature optimum in Caldicellulosiruptor saccharolyticus: 80 °C [Shin 2016]
Names used in Caldicellulosiruptor saccharolyticus: alpha-L-arabinofuranosidase [Shin 2016]; alpha-L-arabinopyranosidase [Shin 2016]; beta-galactosidase [Shin 2016]; ginsenosidase type II [Shin 2016]; ginsenosidase type II-i-2 [Shin 2016]; ginsenosidase type II-i-4 [Shin 2016]

Protein in Fulvia fulva: studied in [Shin 2016]
Natural substrates and products in Fulvia fulva: ginsenoside Rb1 + H2O -> ginsenoside Rd + D-glucose [Shin 2016]; ginsenosidase type II enzymes hydrolyze the sugars linked to C-20 in the PPD- and PPT-type ginsenosides, respectively. Type II enzymes are divided into types II-i-1, II-i-2, II-i-3, II-i-4 and II-2. Ginsenosidase type II-i-1 enzymes convert ginsenosides Rb1, G17 and G75 to ginsenosides Rd, F2 and CK as final products, respectively, by hydrolyzing only the outer glucose linked to C-20 but not the inner glucose linked to C-20 with the hydrolysis pattern of A-1. Ginsenosidase type II-i-1 catalyze hydrolysis of C-20 outer Glc (hydrolysis pattern A-1) [Shin 2016]
Specific activity in Fulvia fulva: 18 µmol/min/mg (pH 6.0, 45°C) [Shin 2016]; 24 µmol/min/mg (pH 5.5, 45°C) [Shin 2016]
Function in Fulvia fulva: physiological function (ginsenosidase type II enzymes hydrolyze the sugars linked to C-20 in the PPD- and PPT-type ginsenosides, respectively. Type II enzymes are divided into types II-i-1, II-i-2, II-i-3, II-i-4 and II-2. Ginsenosidase type II-i-1 enzymes convert ginsenosides Rb1, G17 and G75 to ginsenosides Rd, F2 and CK as final products, respectively, by hydrolyzing only the outer glucose linked to C-20 but not the inner glucose linked to C-20 with the hydrolysis pattern of A-1 (Rb1->G17->G75). Ginsenosides Rd, F2, C-K, Re, Rg1, F1 and notoginsenoside R1 are converted to Rg3, Rh2, APPD, Rg2, Rh1, APPT and notoginsenoside R2 without further hydrolysis, respectively, by ginsenosidase type II-ii enzymes through the hydrolysis of the inner glucose at C-20 but not the sugar residues linked to C-3 and C-6 in the PPD- and PPT-type ginsenosides, respectively, with the hydrolysis pattern of B (Rd->F2->C-K or Rg3->Rh2->APPD). Ginsenosidase type II-ii enzymes also hydrolyze the outer sugar, including glucose, arabinopyranose or arabinofuranose linked to C-20 in the PPD-type ginsenosides with 4 different hydrolysis patterns) [Shin 2016]
Subunits in Fulvia fulva: x * 80000 [Shin 2016]; x * 90000 [Shin 2016]
pH optimum in Fulvia fulva: 5.5 [Shin 2016]; 6 [Shin 2016]
Temperature optimum in Fulvia fulva: 45 °C [Shin 2016]
Names used in Fulvia fulva: beta-glucosidase GI [Shin 2016]; beta-glucosidase GII [Shin 2016]; ginsenosidase type II [Shin 2016]; ginsenosidase type II-i-1 [Shin 2016]

Protein in Microbacterium esteraromaticum: studied in [Shin 2016]
Natural substrates and products in Microbacterium esteraromaticum: ginsenoside Rb1 + H2O -> ginsenoside Rg3 + 2 D-glucose [Shin 2016]; ginsenoside Rb2 + H2O -> ginsenoside Rg3 + D-glucose + L-arabinopyranose [Shin 2016]
Substrates and products in Microbacterium esteraromaticum: hydrolysis of the C-20 inner Glc [Shin 2016]
Specific activity in Microbacterium esteraromaticum: 61 µmol/min/mg (pH 7.0, 40°C) [Shin 2016]
Function in Microbacterium esteraromaticum: evolution (the enzyme belongs to the glycosyl hydrolase family 2, GH2) [Shin 2016]; evolution (the enzyme belongs to the glycosyl hydrolase family 3, GH3) [Shin 2016]; physiological function (ginsenosidase type II enzymes hydrolyze the sugars linked to C-20 in the PPD- and PPT-type ginsenosides, respectively. Type II enzymes are divided into types II-i-1, II-i-2, II-i-3, II-i-4 and II-ii. Ginsenosides Rd, F2, C-K, Re, Rg1, F1 and notoginsenoside R1 are converted to Rg3, Rh2, APPD, Rg2, Rh1, APPT and notoginsenoside R2 without further hydrolysis, respectively, by ginsenosidase type II-ii enzymes through the hydrolysis of the inner glucose at C-20 but not the sugar residues linked to C-3 and C-6 in the PPD- and PPT-type ginsenosides, respectively. Ginsenosidase type II-ii enzymes also hydrolyze the outer sugar, including glucose, arabinopyranose or arabinofuranose linked to C-20 in the PPD-type ginsenosides) [Shin 2016]
Subunits in Microbacterium esteraromaticum: x * 88000 [Shin 2016]; x * 87000 [Shin 2016]
pH optimum in Microbacterium esteraromaticum: 7 [Shin 2016]
Temperature optimum in Microbacterium esteraromaticum: 40 °C [Shin 2016]
Names used in Microbacterium esteraromaticum: beta-glucosidase [Shin 2016]; ginsenosidase type II [Shin 2016]; ginsenosidase type II-ii [Shin 2016]

Protein in Pseudonocardia sp.: studied in [Shin 2016]
Natural substrates and products in Pseudonocardia sp.: ginsenoside Rb1 + H2O -> ginsenoside Rg3 + 2 D-glucose [Shin 2016]; ginsenoside Rb3 + H2O -> ginsenoside Rg3 + D-glucose + D-xylose [Shin 2016]; ginsenoside Rd + H2O -> ginsenoside Rg3 + D-glucose [Shin 2016]
Substrates and products in Pseudonocardia sp.: hydrolysis of the C-20 inner Glc [Shin 2016]
Specific activity in Pseudonocardia sp.: 40 µmol/min/mg (pH 7.0, 37°C) [Shin 2016]
Function in Pseudonocardia sp.: evolution (the enzyme belongs to the glycosyl hydrolase family 3, GH3) [Shin 2016]; physiological function (ginsenosidase type II enzymes hydrolyze the sugars linked to C-20 in the PPD- and PPT-type ginsenosides, respectively. Type II enzymes are divided into types II-i-1, II-i-2, II-i-3, II-i-4 and II-ii. Ginsenosides Rd, F2, C-K, Re, Rg1, F1 and notoginsenoside R1 are converted to Rg3, Rh2, APPD, Rg2, Rh1, APPT and notoginsenoside R2 without further hydrolysis, respectively, by ginsenosidase type II-ii enzymes through the hydrolysis of the inner glucose at C-20 but not the sugar residues linked to C-3 and C-6 in the PPD- and PPT-type ginsenosides, respectively. Ginsenosidase type II-ii enzymes also hydrolyze the outer sugar, including glucose, arabinopyranose or arabinofuranose linked to C-20 in the PPD-type ginsenosides) [Shin 2016]
Subunits in Pseudonocardia sp.: x * 79000 [Shin 2016]
pH optimum in Pseudonocardia sp.: 7 [Shin 2016]
Temperature optimum in Pseudonocardia sp.: 37 °C [Shin 2016]
Names used in Pseudonocardia sp.: beta-glucosidase [Shin 2016]; ginsenosidase type II [Shin 2016]; ginsenosidase type II-ii [Shin 2016]

Protein in Thermus thermophilus: studied in [Shin 2016]
Natural substrates and products in Thermus thermophilus: ginsenoside G17 + H2O -> ginsenoside F2 + D-glucose [Shin 2016]; ginsenoside G75 + H2O -> ginsenoside C-K + D-glucose [Shin 2016]; ginsenoside Rb1 + H2O -> ginsenoside Rd + D-glucose [Shin 2016]; ginsenosidase type II enzymes hydrolyze the sugars linked to C-20 in the PPD- and PPT-type ginsenosides, respectively. Type II enzymes are divided into types II-i-1, II-i-2, II-i-3, II-i-4 and II-2. Ginsenosidase type II-i-1 enzymes convert ginsenosides Rb1, G17 and G75 to ginsenosides Rd, F2 and CK as final products, respectively, by hydrolyzing only the outer glucose linked to C-20 but not the inner glucose linked to C-20 with the hydrolysis pattern of A-1. Ginsenosidase type II-i-1 catalyze hydrolysis of C-20 outer Glc (hydrolysis pattern A-1) [Shin 2016]
Specific activity in Thermus thermophilus: 5 µmol/min/mg (pH 6.5, 90°C) [Shin 2016]
Function in Thermus thermophilus: evolution (the enzyme belongs to the glycosyl hydrolase family 1, GH1) [Shin 2016]; physiological function (ginsenosidase type II enzymes hydrolyze the sugars linked to C-20 in the PPD- and PPT-type ginsenosides, respectively. Type II enzymes are divided into types II-i-1, II-i-2, II-i-3, II-i-4 and II-2. Ginsenosidase type II-i-1 enzymes convert ginsenosides Rb1, G17 and G75 to ginsenosides Rd, F2 and CK as final products, respectively, by hydrolyzing only the outer glucose linked to C-20 but not the inner glucose linked to C-20 with the hydrolysis pattern of A-1 (Rb1->G17->G75). Ginsenosides Rd, F2, C-K, Re, Rg1, F1 and notoginsenoside R1 are converted to Rg3, Rh2, APPD, Rg2, Rh1, APPT and notoginsenoside R2 without further hydrolysis, respectively, by ginsenosidase type II-ii enzymes through the hydrolysis of the inner glucose at C-20 but not the sugar residues linked to C-3 and C-6 in the PPD- and PPT-type ginsenosides, respectively, with the hydrolysis pattern of B (Rd->F2->C-K or Rg3->Rh2->APPD). Ginsenosidase type II-ii enzymes also hydrolyze the outer sugar, including glucose, arabinopyranose or arabinofuranose linked to C-20 in the PPD-type ginsenosides with 4 different hydrolysis patterns) [Shin 2016]
Subunits in Thermus thermophilus: x * 49000 [Shin 2016]
pH optimum in Thermus thermophilus: 6.5 [Shin 2016]
Temperature optimum in Thermus thermophilus: 90 °C [Shin 2016]
Names used in Thermus thermophilus: beta-glucosidase [Shin 2016]; ginsenosidase type II [Shin 2016]; ginsenosidase type II-i-1 [Shin 2016]

Protein in Mucilaginibacter sp. QM49: studied in [Shin 2016]
Natural substrates and products in Mucilaginibacter sp. QM49: ginsenoside Re + H2O -> ginsenoside Rg2 + D-glucose [Shin 2016]; ginsenoside Rg1 + H2O -> ginsenoside Rh1 + D-glucose [Shin 2016]
Substrates and products in Mucilaginibacter sp. QM49: hydrolysis of the C-20 inner Glc [Shin 2016]
Specific activity in Mucilaginibacter sp. QM49: 4 µmol/min/mg (pH 8.0, 30°C) [Shin 2016]
Function in Mucilaginibacter sp. QM49: evolution (the enzyme belongs to the glycosyl hydrolase family 3, GH3) [Shin 2016]; physiological function (ginsenosidase type II enzymes hydrolyze the sugars linked to C-20 in the PPD- and PPT-type ginsenosides, respectively. Type II enzymes are divided into types II-i-1, II-i-2, II-i-3, II-i-4 and II-ii. Ginsenosides Rd, F2, C-K, Re, Rg1, F1 and notoginsenoside R1 are converted to Rg3, Rh2, APPD, Rg2, Rh1, APPT and notoginsenoside R2 without further hydrolysis, respectively, by ginsenosidase type II-ii enzymes through the hydrolysis of the inner glucose at C-20 but not the sugar residues linked to C-3 and C-6 in the PPD- and PPT-type ginsenosides, respectively. Ginsenosidase type II-ii enzymes also hydrolyze the outer sugar, including glucose, arabinopyranose or arabinofuranose linked to C-20 in the PPD-type ginsenosides) [Shin 2016]
Subunits in Mucilaginibacter sp. QM49: x * 85000 [Shin 2016]
pH optimum in Mucilaginibacter sp. QM49: 8 [Shin 2016]
Temperature optimum in Mucilaginibacter sp. QM49: 30 °C [Shin 2016]
Names used in Mucilaginibacter sp. QM49: beta-glucosidase [Shin 2016]; ginsenosidase type II [Shin 2016]; ginsenosidase type II-ii [Shin 2016]

Protein in Rhodanobacter ginsenosidimutans: studied in [Shin 2016]
Natural substrates and products in Rhodanobacter ginsenosidimutans: ginsenoside Mc + H2O -> ginsenoside C-K + L-arabinofuranose [Shin 2016]; ginsenoside Mc1 + H2O -> ginsenoside F2 + L-arabinofuranose [Shin 2016]; ginsenoside Rc + H2O -> ginsenoside Rd + L-arabinofuranose [Shin 2016]
Specific activity in Rhodanobacter ginsenosidimutans: 15 µmol/min/mg (pH 7.5, 37°C) [Shin 2016]
Function in Rhodanobacter ginsenosidimutans: evolution (the enzyme belongs to the glycosyl hydrolase family 51, GH51) [Shin 2016]; physiological function (ginsenosidase type II enzymes hydrolyze the sugars linked to C-20 in the PPD- and PPT-type ginsenosides, respectively. Type II enzymes are divided into types II-i-1, II-i-2, II-i-3, II-i-4 and II-2) [Shin 2016]
Subunits in Rhodanobacter ginsenosidimutans: x * 56000 [Shin 2016]
pH optimum in Rhodanobacter ginsenosidimutans: 7.5 [Shin 2016]
Temperature optimum in Rhodanobacter ginsenosidimutans: 37 °C [Shin 2016]
Names used in Rhodanobacter ginsenosidimutans: alpha-L-arabinofuranosidase [Shin 2016]; ginsenosidase type II [Shin 2016]; ginsenosidase type II-i-4 [Shin 2016]

Protein in Trichoderma viride: studied in [Shin 2016]
Natural substrates and products in Trichoderma viride: ginsenoside Rb1 + H2O -> ginsenoside Rd + D-glucose [Shin 2016]; ginsenoside Rb2 + H2O -> ginsenoside Rd + L-arabinofuranose [Shin 2016]; ginsenoside Rc + H2O -> ginsenoside Rd + L-arabinofuranose [Shin 2016]; ginsenosidase type II enzymes hydrolyze the sugars linked to C-20 in the PPD- and PPT-type ginsenosides, respectively. Type II enzymes are divided into types II-i-1, II-i-2, II-i-3, II-i-4 and II-2. Ginsenosidase type II-i-1 enzymes convert ginsenosides Rb1, G17 and G75 to ginsenosides Rd, F2 and CK as final products, respectively, by hydrolyzing only the outer glucose linked to C-20 but not the inner glucose linked to C-20 with the hydrolysis pattern of A-1. Ginsenosidase type II-i-1 catalyze hydrolysis of C-20 outer Glc (hydrolysis pattern A-1) [Shin 2016]; ginsenosidase type II enzymes hydrolyze the sugars linked to C-20 in the PPD- and PPT-type ginsenosides, respectively. Type II enzymes are divided into types II-i-1, II-i-2, II-i-3, II-i-4 and II-2. Ginsenosidase type II-i-2 enzymes convert ginsenosides Rb2, C-O and C-Y to ginsenosides Rd, F2 and C-K as final products without further hydrolysis, respectively, through the hydrolysis of the outer arabinopyranose linked to C-20 with the hydrolysis pattern of A-2 (Rb2->C-O->C-Y) [Shin 2016]
Function in Trichoderma viride: physiological function (ginsenosidase type II enzymes hydrolyze the sugars linked to C-20 in the PPD- and PPT-type ginsenosides, respectively. Type II enzymes are divided into types II-i-1, II-i-2, II-i-3, II-i-4 and II-2) [Shin 2016]; physiological function (ginsenosidase type II enzymes hydrolyze the sugars linked to C-20 in the PPD- and PPT-type ginsenosides, respectively. Type II enzymes are divided into types II-i-1, II-i-2, II-i-3, II-i-4 and II-2. Ginsenosidase type II-i-1 enzymes convert ginsenosides Rb1, G17 and G75 to ginsenosides Rd, F2 and CK as final products, respectively, by hydrolyzing only the outer glucose linked to C-20 but not the inner glucose linked to C-20 with the hydrolysis pattern of A-1 (Rb1->G17->G75). Ginsenosides Rd, F2, C-K, Re, Rg1, F1 and notoginsenoside R1 are converted to Rg3, Rh2, APPD, Rg2, Rh1, APPT and notoginsenoside R2 without further hydrolysis, respectively, by ginsenosidase type II-ii enzymes through the hydrolysis of the inner glucose at C-20 but not the sugar residues linked to C-3 and C-6 in the PPD- and PPT-type ginsenosides, respectively, with the hydrolysis pattern of B (Rd->F2->C-K or Rg3->Rh2->APPD). Ginsenosidase type II-i-2 enzymes convert ginsenosides Rb2, C-O and C-Y to ginsenosides Rd, F2 and C-K as final products without further hydrolysis, respectively, through the hydrolysis of the outer arabinopyranose linked to C-20 with the hydrolysis pattern of A-2 (Rb2->C-O->C-Y)) [Shin 2016]; physiological function (ginsenosidase type II enzymes hydrolyze the sugars linked to C-20 in the PPD- and PPT-type ginsenosides, respectively. Type II enzymes are divided into types II-i-1, II-i-2, II-i-3, II-i-4 and II-2. Ginsenosidase type II-i-1 enzymes convert ginsenosides Rb1, G17 and G75 to ginsenosides Rd, F2 and CK as final products, respectively, by hydrolyzing only the outer glucose linked to C-20 but not the inner glucose linked to C-20 with the hydrolysis pattern of A-1 (Rb1->G17->G75). Ginsenosides Rd, F2, C-K, Re, Rg1, F1 and notoginsenoside R1 are converted to Rg3, Rh2, APPD, Rg2, Rh1, APPT and notoginsenoside R2 without further hydrolysis, respectively, by ginsenosidase type II-ii enzymes through the hydrolysis of the inner glucose at C-20 but not the sugar residues linked to C-3 and C-6 in the PPD- and PPT-type ginsenosides, respectively, with the hydrolysis pattern of B (Rd->F2->C-K or Rg3->Rh2->APPD). Ginsenosidase type II-ii enzymes also hydrolyze the outer sugar, including glucose, arabinopyranose or arabinofuranose linked to C-20 in the PPD-type ginsenosides with 4 different hydrolysis patterns) [Shin 2016]
Names used in Trichoderma viride: ginsenosidase type II [Shin 2016]; ginsenosidase type II-i-1 [Shin 2016]; ginsenosidase type II-i-2 [Shin 2016]; ginsenosidase type II-i-4 [Shin 2016]

Protein in Flavobacterium johnsoniae: studied in [Shin 2016]
Natural substrates and products in Flavobacterium johnsoniae: ginsenoside G17 + H2O -> ginsenoside F2 + D-glucose [Shin 2016]; ginsenoside Rb1 + H2O -> ginsenoside Rd + D-glucose [Shin 2016]; ginsenosidase type II enzymes hydrolyze the sugars linked to C-20 in the PPD- and PPT-type ginsenosides, respectively. Type II enzymes are divided into types II-i-1, II-i-2, II-i-3, II-i-4 and II-2. Ginsenosidase type II-i-1 enzymes convert ginsenosides Rb1, G17 and G75 to ginsenosides Rd, F2 and CK as final products, respectively, by hydrolyzing only the outer glucose linked to C-20 but not the inner glucose linked to C-20 with the hydrolysis pattern of A-1. Ginsenosidase type II-i-1 catalyze hydrolysis of C-20 outer Glc (hydrolysis pattern A-1) [Shin 2016]
Function in Flavobacterium johnsoniae: evolution (the enzyme belongs to the glycosyl hydrolase family 3, GH3) [Shin 2016]; physiological function (ginsenosidase type II enzymes hydrolyze the sugars linked to C-20 in the PPD- and PPT-type ginsenosides, respectively. Type II enzymes are divided into types II-i-1, II-i-2, II-i-3, II-i-4 and II-2. Ginsenosidase type II-i-1 enzymes convert ginsenosides Rb1, G17 and G75 to ginsenosides Rd, F2 and CK as final products, respectively, by hydrolyzing only the outer glucose linked to C-20 but not the inner glucose linked to C-20 with the hydrolysis pattern of A-1 (Rb1->G17->G75). Ginsenosides Rd, F2, C-K, Re, Rg1, F1 and notoginsenoside R1 are converted to Rg3, Rh2, APPD, Rg2, Rh1, APPT and notoginsenoside R2 without further hydrolysis, respectively, by ginsenosidase type II-ii enzymes through the hydrolysis of the inner glucose at C-20 but not the sugar residues linked to C-3 and C-6 in the PPD- and PPT-type ginsenosides, respectively, with the hydrolysis pattern of B (Rd->F2->C-K or Rg3->Rh2->APPD). Ginsenosidase type II-ii enzymes also hydrolyze the outer sugar, including glucose, arabinopyranose or arabinofuranose linked to C-20 in the PPD-type ginsenosides with 4 different hydrolysis patterns) [Shin 2016]
Subunits in Flavobacterium johnsoniae: x * 82000 [Shin 2016]
pH optimum in Flavobacterium johnsoniae: 6 [Shin 2016]
Temperature optimum in Flavobacterium johnsoniae: 37 °C [Shin 2016]
Names used in Flavobacterium johnsoniae: beta-glucosidase [Shin 2016]; ginsenosidase type II [Shin 2016]; ginsenosidase type II-i-1 [Shin 2016]

Protein in Pseudothermotoga thermarum: studied in [Shin 2016]
Natural substrates and products in Pseudothermotoga thermarum: ginsenoside Rb1 + H2O -> ginsenoside Rd + D-glucose [Shin 2016]; ginsenosidase type II enzymes hydrolyze the sugars linked to C-20 in the PPD- and PPT-type ginsenosides, respectively. Type II enzymes are divided into types II-i-1, II-i-2, II-i-3, II-i-4 and II-2. Ginsenosidase type II-i-1 enzymes convert ginsenosides Rb1, G17 and G75 to ginsenosides Rd, F2 and CK as final products, respectively, by hydrolyzing only the outer glucose linked to C-20 but not the inner glucose linked to C-20 with the hydrolysis pattern of A-1. Ginsenosidase type II-i-1 catalyze hydrolysis of C-20 outer Glc (hydrolysis pattern A-1) [Shin 2016]
Specific activity in Pseudothermotoga thermarum: 140 µmol/min/mg (pH 4.8, 90°C) [Shin 2016]
Function in Pseudothermotoga thermarum: evolution (the enzyme belongs to the glycosyl hydrolase family 1, GH1) [Shin 2016]; physiological function (ginsenosidase type II enzymes hydrolyze the sugars linked to C-20 in the PPD- and PPT-type ginsenosides, respectively. Type II enzymes are divided into types II-i-1, II-i-2, II-i-3, II-i-4 and II-2. Ginsenosidase type II-i-1 enzymes convert ginsenosides Rb1, G17 and G75 to ginsenosides Rd, F2 and CK as final products, respectively, by hydrolyzing only the outer glucose linked to C-20 but not the inner glucose linked to C-20 with the hydrolysis pattern of A-1 (Rb1->G17->G75). Ginsenosides Rd, F2, C-K, Re, Rg1, F1 and notoginsenoside R1 are converted to Rg3, Rh2, APPD, Rg2, Rh1, APPT and notoginsenoside R2 without further hydrolysis, respectively, by ginsenosidase type II-ii enzymes through the hydrolysis of the inner glucose at C-20 but not the sugar residues linked to C-3 and C-6 in the PPD- and PPT-type ginsenosides, respectively, with the hydrolysis pattern of B (Rd->F2->C-K or Rg3->Rh2->APPD). Ginsenosidase type II-ii enzymes also hydrolyze the outer sugar, including glucose, arabinopyranose or arabinofuranose linked to C-20 in the PPD-type ginsenosides with 4 different hydrolysis patterns) [Shin 2016]
Subunits in Pseudothermotoga thermarum: x * 57000 [Shin 2016]
pH optimum in Pseudothermotoga thermarum: 4.8 [Shin 2016]
Temperature optimum in Pseudothermotoga thermarum: 90 °C [Shin 2016]
Names used in Pseudothermotoga thermarum: beta-glucosidase [Shin 2016]; ginsenosidase type II [Shin 2016]; ginsenosidase type II-i-1 [Shin 2016]

References:
[Hu 2007] Hu, Y.; Luan, H.; Hao, D.; Xiao, H.; Yang, S.; Yang, L. Purification and characterization of a novel ginsenoside-hydrolyzing beta-D-glucosidase from the China white jade snail (Achatina fulica) (2007), Enzyme Microb. Technol., 40, 1358-1366.
[Shin 2016] Shin, K.; Oh, D. Classification of glycosidases that hydrolyze the specific positions and types of sugar moieties in ginsenosides (2016), Crit. Rev. Biotechnol., 36, 1036-1049 .